Organism: Pseudoalteromonas translucida (strain TAC 125)

Sub-pathway: N-formimidoyl-L-glutamate from L-histidine
Step 2 of 3: Urocanate hydratase, gene hutU (PSHAa2739), UniProt Q3IJC7, EC 4.2.1.49
  4-imidazolone-5-propanoate = trans-urocanate + H2O [RHEA:13101]
  Cofactors: NAD(+)
  Location: Cytoplasm
  Function: Catalyzes the conversion of urocanate to 4-imidazolone-5-propionate.
  Evidence for the pathway: by sequence model
Step 3 of 3: Imidazolonepropionase, gene hutI (PSHAa2737), UniProt Q3IJC9, EC 3.5.2.7
  4-imidazolone-5-propanoate + H2O = N-formimidoyl-L-glutamate [RHEA:23660]
  Cofactors: Zn(2+), Fe(3+)
  Location: Cytoplasm
  Evidence for the pathway: by sequence model

Pathway: L-histidine degradation into L-glutamate (amino-acid degradation) in Pseudoalteromonas translucida (strain TAC 125).
